Deleted entry
EC 6.3.2.15
Class: Ligases > Forming carbon-nitrogen bonds > Acid-D-amino-acid ligases (peptide synthases)

[Comment]
  Deleted entry: UDP-N-acetylmuramoylalanyl-D-glutamyl-2,6-diaminopimelate-D-alanyl-D-alanine ligase. The activity observed is due to EC 6.3.2.10, UDP-N-acetylmuramoyl-tripeptide-D-alanyl-D-alanine ligase

[History]
  EC 6.3.2.15 created 1976, deleted 2002
